An enzyme

This enzyme is Transferred to 2.7.11.15.
EC 2.7.1.126
Class: Transferases > Transferring phosphorus-containing groups > Phosphotransferases with an alcohol group as acceptor

Comment:
  Transferred entry: [beta-adrenergic-receptor] kinase. Now EC 2.7.11.15, beta-adrenergic-receptor kinase

History:
  EC 2.7.1.126 created 1989, deleted 2005
